Reaction: 1,2-Diacyl-sn-glycerol(20:5(5Z,8Z,11Z,14Z,17Z)/20:5(5Z,8Z,11Z,14Z,17Z)) + Phosphatidylcholine(16:0/18:2(9Z,12Z)) = 1-16:0-2-lysophosphatidylcholine + Triacylglycerol (20:5(5Z,8Z,11Z,14Z,17Z)/20:5(5Z,8Z,11Z,14Z,17Z)/18:2(9Z,12Z))
Not balanced or not checked.

The same reaction in each source database:
- BiGG: 1-16:0-2-lysophosphatidylcholine + Triacylglycerol (20:5(5Z,8Z,11Z,14Z,17Z)/20:5(5Z,8Z,11Z,14Z,17Z)/18:2(9Z,12Z)) = 1,2-Diacyl-sn-glycerol(20:5(5Z,8Z,11Z,14Z,17Z)/20:5(5Z,8Z,11Z,14Z,17Z)) + Phosphatidylcholine(16:0/18:2(9Z,12Z))

Names: Phospholipid: diacylglycerol acyltransferase (20:5(5Z,8Z,11Z,14Z,17Z)/20:5(5Z,8Z,11Z,14Z,17Z)/18:2(9Z,12Z))

Source identifiers: BiGG PLDAGAT_EPA_EPA_LNA_PC_2_c
MetaNetX MNXR161149
